Curated chemical-gene interactions, Comparative Toxicogenomics Database
Organism: Homo sapiens

The compound results in decreased expression of mRNA:
- ACACA, ACLY, ACOX1, CD36, CPT2, DGAT1, LPIN1, NR1H3, SREBF1 (PMID 38570025)
- CDC25A, CDK1, CTSC, PLK1 (PMID 38460807)
- FTH1, GPX4, SLC40A1 (PMID 36801351)

The compound results in decreased expression of protein:
- CD36, FAS, LPIN1, NR1H3, SREBF1 (PMID 38570025)
- FTH1, GPX4, SLC40A1 (PMID 36801351)
- BCL2, CDC42 (PMID 23111283)
- BCL2L1, SQSTM1 (PMID 34742683)
- CTSC (PMID 38460807)
- TP53 (PMID 36781147)

The compound results in increased expression of protein:
- ATF3, ATF4, NCOA4, TFRC (PMID 36801351)
- BAX (PMID 23111283)
- BECN1 (PMID 34742683)
- CDKN1A (PMID 36781147)
- SQSTM1 (PMID 38460807)

The compound results in decreased phosphorylation of protein:
- AKT1, MAPK1, MAPK3 (PMID 36781147)
- ACACA (PMID 38570025)
- JAK2 (PMID 38460807)
- STAT3 (PMID 37946196)

The compound affects the expression of mRNA:
- EIF2AK3, EIF2S1, NCOA4, TFRC (PMID 36801351)
- CPT1A (PMID 38570025)

The compound analog results in decreased phosphorylation of protein:
- AKT1, MAPK1, MAPK3 (PMID 36781147)

The compound results in increased expression of mRNA:
- ATF3, ATF4 (PMID 36801351)

The compound analog results in decreased expression of protein:
- BCL2L1 (PMID 34742683)
- TP53 (PMID 36781147)

The compound analog results in increased expression of protein:
- BECN1 (PMID 34742683)
- CDKN1A (PMID 36781147)

The compound analog results in increased cleavage of protein:
- CASP3, CASP9 (PMID 34742683)

The compound results in increased cleavage of protein:
- CASP3, CASP9 (PMID 34742683)

The compound results in increased expression of protein modified form:
- CASP3, PARP1 (PMID 23111283)

The compound results in increased phosphorylation of protein:
- EIF2S1 (PMID 36801351)

The compound results in increased secretion of protein:
- LDH (PMID 38570025)

The compound analog results in increased lipidation of protein:
- MAP1LC3B (PMID 34742683)

The compound results in increased lipidation of protein:
- MAP1LC3B (PMID 34742683)

The compound results in decreased expression of protein modified form:
- MAP2K1 (PMID 23111283)

Interactions in context:
- the compound inhibits the reaction [ABCB11 protein results in increased transport of Taurodeoxycholic Acid] (PMID 35101544)
- fatostatin promotes the reaction [the compound results in decreased phosphorylation of ACACA protein] (PMID 38570025)
- T0901317 inhibits the reaction [the compound results in decreased phosphorylation of ACACA protein] (PMID 38570025)
- IL6 protein inhibits the reaction [the compound results in decreased expression of CTSC mRNA] (PMID 38460807)
- [IL6 protein results in increased phosphorylation of STAT3 protein] promotes the reaction [the compound results in decreased expression of CTSC protein] (PMID 38460807)
- STAT3 protein promotes the reaction [the compound results in decreased expression of CTSC protein] (PMID 38460807)
- stattic inhibits the reaction [[IL6 protein results in increased phosphorylation of STAT3 protein] promotes the reaction [the compound results in decreased expression of CTSC protein]] (PMID 38460807)
- the compound results in increased expression of and results in increased phosphorylation of EIF2AK3 protein (PMID 36801351)
- fatostatin promotes the reaction [the compound results in decreased expression of FAS protein] (PMID 38570025)
- T0901317 inhibits the reaction [the compound results in decreased expression of FAS protein] (PMID 38570025)
- IL6 protein inhibits the reaction [the compound results in decreased phosphorylation of JAK2 protein] (PMID 38460807)
- IL6 protein inhibits the reaction [the compound results in decreased phosphorylation of STAT3 protein] (PMID 38460807)
- IL6 protein inhibits the reaction [the compound results in increased expression of SQSTM1 protein] (PMID 38460807)
- IL6 protein inhibits the reaction [the compound results in increased lipidation of and results in increased localization of MAP1LC3B protein] (PMID 38460807)
- T0901317 inhibits the reaction [the compound results in decreased expression of LPIN1 protein] (PMID 38570025)
- STAT3 protein inhibits the reaction [the compound results in increased lipidation of and results in increased localization of MAP1LC3B protein] (PMID 38460807)
- the compound results in increased lipidation of and results in increased localization of MAP1LC3B protein (PMID 38460807)
- T0901317 inhibits the reaction [the compound results in decreased expression of NR1H3 protein] (PMID 38570025)
- STAT3 protein inhibits the reaction [the compound results in increased expression of SQSTM1 protein] (PMID 38460807)
- fatostatin promotes the reaction [the compound results in decreased expression of SREBF1 protein] (PMID 38570025)
- T0901317 inhibits the reaction [the compound results in decreased expression of SREBF1 protein] (PMID 38570025)
- the compound results in decreased expression of and results in decreased localization of SREBF1 protein (PMID 38570025)
- the compound results in decreased phosphorylation of and results in decreased localization of STAT3 protein (PMID 38460807)

Effects on cell and tissue processes:
- the compound analog results in increased apoptotic process, in Breast, Cell Line, Tumor (PMID 34742683)
- the compound results in increased apoptotic process, in Breast, Cell Line, Tumor (PMID 34742683)
- the compound analog results in increased autophagosome, in Breast, Cell Line, Tumor (PMID 34742683)
- [the compound analog results in increased autophagosome assembly] which results in increased autophagosome, in Breast, Cell Line, Tumor (PMID 34742683)
- the compound results in increased autophagosome, in Breast, Cell Line, Tumor (PMID 34742683)
- [the compound results in increased autophagosome assembly] which results in increased autophagosome, in Breast, Cell Line, Tumor (PMID 34742683)
- the compound analog results in increased autophagosome assembly, in Breast, Cell Line, Tumor (PMID 34742683)
- the compound results in increased autophagosome assembly, in Breast, Cell Line, Tumor (PMID 34742683)
- Quercetin inhibits the reaction [the compound results in increased cell death], in Liver, Cell Line (PMID 25881548)
- the compound results in increased cell death, in Liver, Cell Line (PMID 25881548)
- the compound affects cellular iron ion homeostasis, in Hep G2 Cells (PMID 36801351)
- [the compound affects cellular iron ion homeostasis] which results in increased abundance of Iron, in Hep G2 Cells (PMID 36801351)
- the compound analog results in decreased cellular metabolic process, in Breast, Cell Line, Tumor (PMID 34742683)
- the compound results in decreased cellular metabolic process, in Breast, Cell Line, Tumor (PMID 34742683)
- the compound results in decreased cellular metabolic process, in Hep G2 Cells (PMID 36801351)
- [the compound affects mitotic cell cycle process] which results in decreased G2/M transition of mitotic cell cycle, in Mammary Glands, Human, Cell Line, Tumor (PMID 36781147)
- [the compound analog affects mitotic cell cycle process] which results in decreased G2/M transition of mitotic cell cycle, in Mammary Glands, Human, Cell Line, Tumor (PMID 36781147)
- the compound affects glutathione metabolic process, in Hep G2 Cells (PMID 36801351)
- [the compound affects glutathione metabolic process] which results in decreased abundance of Glutathione, in Hep G2 Cells (PMID 36801351)
- the compound results in increased lactate dehydrogenase activity, in Hep G2 Cells, Extracellular Fluid (PMID 36801351)
- the compound results in increased lipid oxidation, in Hep G2 Cells (PMID 36801351)
- [the compound results in increased negative regulation of triglyceride biosynthetic process] which results in decreased malonyl-CoA metabolic process, in Liver, Cell Line, Tumor (PMID 38570025)
- [[the compound results in increased negative regulation of triglyceride biosynthetic process] which results in decreased malonyl-CoA metabolic process] which results in increased negative regulation of lipid metabolic process, in Liver, Cell Line, Tumor (PMID 38570025)
- the compound affects mitotic cell cycle process, in Mammary Glands, Human, Cell Line, Tumor (PMID 36781147)
- [the compound affects mitotic cell cycle process] which results in increased mitotic S phase, in Mammary Glands, Human, Cell Line, Tumor (PMID 36781147)
- the compound analog affects mitotic cell cycle process, in Mammary Glands, Human, Cell Line, Tumor (PMID 36781147)
- [the compound analog affects mitotic cell cycle process] which results in increased mitotic S phase, in Mammary Glands, Human, Cell Line, Tumor (PMID 36781147)
- the compound analog results in increased necrotic cell death, in Breast, Cell Line, Tumor (PMID 34742683)
- the compound results in increased necrotic cell death, in Breast, Cell Line, Tumor (PMID 34742683)
- [STAT3 protein promotes the reaction [the compound results in decreased expression of CTSC protein]] which results in increased negative regulation of autophagy, in Hep G2 Cells (PMID 38460807)
- the compound results in increased negative regulation of cell growth, in Cell Line, Tumor (PMID 37946196)
- the compound results in increased negative regulation of cell growth, in Heterografts (PMID 37946196)
- 5-(tetradecyloxy)-2-furancarboxylic acid inhibits the reaction [the compound results in increased negative regulation of lipid biosynthetic process], in Liver, Cell Line, Tumor (PMID 38570025)
- fatostatin promotes the reaction [the compound results in increased negative regulation of lipid biosynthetic process], in Liver, Cell Line, Tumor (PMID 38570025)
- T0901317 inhibits the reaction [the compound results in increased negative regulation of lipid biosynthetic process], in Liver, Cell Line, Tumor (PMID 38570025)
- the compound results in increased negative regulation of lipid biosynthetic process, in Liver, Cell Line, Tumor (PMID 38570025)
- STAT3 protein inhibits the reaction [the compound results in increased negative regulation of lysosomal protein catabolic process], in Hep G2 Cells (PMID 38460807)
- [STAT3 protein promotes the reaction [the compound results in decreased expression of CTSC protein]] which results in increased negative regulation of lysosomal protein catabolic process, in Hep G2 Cells (PMID 38460807)
- the compound results in increased negative regulation of lysosomal protein catabolic process, in Hep G2 Cells (PMID 38460807)
- the compound results in increased negative regulation of mitotic cell cycle phase transition, in Cell Line, Tumor (PMID 37946196)
- the compound results in increased negative regulation of triglyceride biosynthetic process, in Liver, Cell Line, Tumor (PMID 38570025)
- the compound results in increased positive regulation of apoptotic process, in Cell Line, Tumor (PMID 37946196)
- the compound results in increased positive regulation of apoptotic process, in Heterografts (PMID 37946196)
- the compound results in increased positive regulation of ATP biosynthetic process, in Liver, Cell Line, Tumor (PMID 38570025)
- IL6 protein inhibits the reaction [the compound results in increased positive regulation of autophagosome assembly], in Hep G2 Cells (PMID 38460807)
- the compound results in increased positive regulation of autophagosome assembly, in Hep G2 Cells (PMID 38460807)
- [the compound results in increased phosphorylation of STAT3 protein] which results in increased positive regulation of autophagy, in Hep G2 Cells (PMID 38460807)
- fatostatin promotes the reaction [the compound results in increased positive regulation of cell death], in Liver, Cell Line, Tumor (PMID 38570025)
- IL6 protein inhibits the reaction [the compound results in increased positive regulation of cell death], in Hep G2 Cells (PMID 38460807)
- stattic promotes the reaction [the compound results in increased positive regulation of cell death], in Hep G2 Cells (PMID 38460807)
- T0901317 inhibits the reaction [the compound results in increased positive regulation of cell death], in Liver, Cell Line, Tumor (PMID 38570025)
- the compound results in increased positive regulation of cell death, in Liver, Cell Line, Tumor (PMID 38570025)
- the compound results in increased positive regulation of cell death, in Hep G2 Cells (PMID 38460807)
- the compound results in increased positive regulation of reactive oxygen species biosynthetic process, in Liver, Cell Line, Tumor (PMID 38570025)
- the compound affects reactive oxygen species metabolic process, in Hep G2 Cells (PMID 36801351)
- [the compound affects reactive oxygen species metabolic process] which results in increased abundance of Reactive Oxygen Species, in Hep G2 Cells (PMID 36801351)

Compound: toosendanin (MeSH C036454)
